Organism: Marinobacter nauticus (strain ATCC 700491 / DSM 11845 / VT8) (Marinobacter aquaeolei)

Sub-pathway: L-valine from pyruvate
Step 2 of 4: Ketol-acid reductoisomerase (NADP(+)), gene ilvC (Maqu_0884), UniProt A1TZ11, EC 1.1.1.86
  (2R)-2,3-dihydroxy-3-methylbutanoate + NADP(+) = (2S)-2-acetolactate + NADPH + H(+) [RHEA:22068]
  (2R,3R)-2,3-dihydroxy-3-methylpentanoate + NADP(+) = (S)-2-ethyl-2-hydroxy-3-oxobutanoate + NADPH + H(+) [RHEA:13493]
  Cofactors: Mg(2+)
  Evidence for the pathway: by sequence model

Pathway: L-valine biosynthesis (amino-acid biosynthesis) in Marinobacter nauticus (strain ATCC 700491 / DSM 11845 / VT8) (Marinobacter aquaeolei).
